FBXW7 (Homo sapiens): relations recorded in INOH
The pairs below are inferred automatically from reactions and complexes. Any citations are for those, not for the pair itself. Where INOH names a whole class, such as kinases, every member is listed, tested or not.

FBXW7 changes the state of NOTCH1 [PMID 9389650, 11425854, 11461910, 11585921, 11818085, 12651094 and 2 more]; NOTCH2 [PMID 9389650, 11585921, 11818085, 12651094, 14986688, 15288257]; NOTCH3 [PMID 9389650, 11585921, 11818085, 12651094, 14986688, 15288257]; NOTCH4 [PMID 9389650, 11585921, 11818085, 12651094, 14672936, 14986688 and 2 more].